# 2,3-diketo-L-gulonate TRAP transporter small permease protein yiaM (yiaM, b3577, UniProt P37674)

Organism: Escherichia coli K-12 MG1655
Location: Cell inner membrane; Multi-pass membrane protein
General function: Carbohydrate transport and metabolism
Specific function: Part of the tripartite ATP-independent periplasmic (TRAP) transport system yiaMNO involved in the uptake of 2,3- diketo-L-gulonate

## Metabolites
2,3-Diketo-L-gulonate; Hydrogen ion; L-Threo-2-pentulose

## References
PMID 9278503, PMID 15919996, PMID 16738553, PMID 14668138, PMID 15870475, PMID 8041620, PMID 16385129